Organism: Homo sapiens
EC: 2.7.11.1
General function: Involved in protein kinase activity
Specific function: Involved in tolerance to glucose starvation. Phosphorylates ATM. Suppresses Fas-induced apoptosis by phosphorylation of CASP6, thus suppressing the activation of the caspase and the subsequent cleavage of CFLAR
Domains: Pkinase (PF00069)

## Associated metabolites
Magnesium; Adenosine triphosphate; ADP

## Gene Ontology
Function: purine nucleoside binding; catalytic activity; protein serine/threonine kinase activity; protein kinase activity; transferase activity; transferase activity, transferring phosphorus-containing groups; binding; kinase activity; nucleoside binding; adenyl nucleotide binding; adenyl ribonucleotide binding; atp binding
Process: phosphate metabolic process; cellular metabolic process; phosphorus metabolic process; protein amino acid phosphorylation; phosphorylation; metabolic process

## References
PMID 14702039, PMID 15489334, PMID 19369195, PMID 9628581, PMID 17344846, PMID 14976552, PMID 12409306, PMID 18254724, PMID 15273717, PMID 12477932

Protein: NUAK family SNF1-like kinase 1 (gene NUAK1, UniProt O60285, HMDBP01269, locus 12q23.3); also called AMPK-related protein kinase 5